Haecon_GEMv05: Omega-6 fatty acid metabolism
Organism: Haemonchus contortus
52 reactions and 22 genes.

reaction | equation | compartment | EC | gene rule | PMID
MAR02368: linoleoyl-CoA,ferrocytochrome b5:oxygen oxidoreductase (6,7 cis-dehydrogenating) | H+ + linoleoyl-CoA + NADPH + O2 -> gamma-linolenoyl-CoA + 2 H2O + NADP+ | cytosol | 1.14.19.3 | V3C99_008394 or V3C99_010365 | -
MAR02371 | gamma-linolenoyl-CoA + H+ + malonyl-CoA -> 3-oxo-dihomo-gamma-linolenoyl-CoA + CO2 + CoA | cytosol | 2.3.1.199 | V3C99_002801 or V3C99_007688 or V3C99_008382 or V3C99_008516 or V3C99_009904 | 10970790
MAR02374 | 3-oxo-dihomo-gamma-linolenoyl-CoA + H+ + NADPH -> 3(S)-hydroxy-dihomo-gamma-linolenoyl-CoA + NADP+ | cytosol | - | - | -
MAR02376 | 3(S)-hydroxy-dihomo-gamma-linolenoyl-CoA -> H2O + trans-2-cis,cis,cis-8,11,14-eicosatetraenoyl-CoA | cytosol | - | - | -
MAR02378 | H+ + NADPH + trans-2-cis,cis,cis-8,11,14-eicosatetraenoyl-CoA -> dihomo-gamma-linolenoyl-CoA + NADP+ | cytosol | 1.3.1.93 | V3C99_012046 | 10970790
MAR02380 | dihomo-gamma-linolenoyl-CoA + H+ + NADPH + O2 -> arachidonyl-CoA + 2 H2O + NADP+ | cytosol | 1.14.19.- | V3C99_008394 or V3C99_010365 | -
MAR02383 | arachidonyl-CoA + H+ + malonyl-CoA -> 3-oxo-docosa-7,10,13,16-all-cis-tetraenoyl-CoA + CO2 + CoA | cytosol | 2.3.1.199 | V3C99_002801 or V3C99_007688 or V3C99_008382 or V3C99_008516 or V3C99_009904 | 10970790
MAR02387 | 3-oxo-docosa-7,10,13,16-all-cis-tetraenoyl-CoA + H+ + NADPH -> 3(S)-hydroxy-docosa-7,10,13,16-all-cis-tetraenoyl-CoA + NADP+ | cytosol | 1.1.1.330 | V3C99_001435 | 10970790
MAR02389 | 3(S)-hydroxy-docosa-7,10,13,16-all-cis-tetraenoyl-CoA -> (2E,7Z,10Z,13Z,16Z)-docosapentaenoyl-CoA + H2O | cytosol | 4.2.1.134 | V3C99_000500 or V3C99_017723 | 10970790
MAR02391 | (2E,7Z,10Z,13Z,16Z)-docosapentaenoyl-CoA + H+ + NADPH -> (7Z,10Z,13Z,16Z)-docosatetraenoyl-CoA + NADP+ | cytosol | - | - | -
MAR02393 | (7Z,10Z,13Z,16Z)-docosatetraenoyl-CoA + H+ + NADPH + O2 -> (4Z,7Z,10Z,13Z,16Z)-docosapentaenoyl-CoA + 2 H2O + NADP+ | cytosol | - | - | -
MAR02395 | (7Z,10Z,13Z,16Z)-docosatetraenoyl-CoA + H+ + malonyl-CoA -> 3-oxo-tetracosa-9,12,15,18-all-cis-tetraenoyl-CoA + CO2 + CoA | cytosol | 2.3.1.199 | V3C99_002801 or V3C99_007688 or V3C99_008382 or V3C99_008516 or V3C99_009904 | -
MAR02397 | 3-oxo-tetracosa-9,12,15,18-all-cis-tetraenoyl-CoA + H+ + NADPH -> 3(S)-hydroxy-tetracosa-12,15,18,21-all-cis-tetraenoyl-CoA + NADP+ | cytosol | 1.1.1.330 | V3C99_001435 | 10970790
MAR02399 | 3(S)-hydroxy-tetracosa-12,15,18,21-all-cis-tetraenoyl-CoA -> 2-trans-9,12,15,18-all-cis-tetracosapentaenoyl-CoA + H2O | cytosol | 4.2.1.134 | V3C99_000500 or V3C99_017723 | 10970790
MAR02401 | 2-trans-9,12,15,18-all-cis-tetracosapentaenoyl-CoA + H+ + NADPH -> (9Z,12Z,15Z,18Z)-tetracosatetraenoyl-CoA + NADP+ | cytosol | 1.3.1.93 | V3C99_012046 | 10970790
MAR02403 | (9Z,12Z,15Z,18Z)-tetracosatetraenoyl-CoA + H+ + NADPH + O2 -> (6Z,9Z,12Z,15Z,18Z)-tetracosapentaenoyl-CoA + 2 H2O + NADP+ | cytosol | - | - | -
MAR02415 | dihomo-gamma-linolenoyl-CoA + H+ + malonyl-CoA -> 3-oxo-docosa-cis,cis,cis-10,13,16-trienoyl-CoA + CO2 + CoA | cytosol | 2.3.1.199 | V3C99_002801 or V3C99_007688 or V3C99_008382 or V3C99_008516 or V3C99_009904 | 10970790
MAR02417 | 3-oxo-docosa-cis,cis,cis-10,13,16-trienoyl-CoA + H+ + NADPH -> 3(S)-hydroxy-10,13,16-all-cis-docosatrienoyl-CoA + NADP+ | cytosol | 1.1.1.330 | V3C99_001435 | 10970790
MAR02419 | 3(S)-hydroxy-10,13,16-all-cis-docosatrienoyl-CoA -> H2O + trans,cis,cis,cis-2,10,13,16-docosatetraenoyl-CoA | cytosol | 4.2.1.134 | V3C99_000500 or V3C99_017723 | 10970790
MAR02421 | H+ + NADPH + trans,cis,cis,cis-2,10,13,16-docosatetraenoyl-CoA -> 10,13,16-docosatrienoyl-CoA + NADP+ | cytosol | 1.3.1.93 | V3C99_012046 | 10970790
MAR02408 | (6Z,9Z,12Z,15Z,18Z)-tetracosapentaenoyl-CoA + FAD -> FADH2 + trans-2-all-cis-6,9,12,15,18-tetracosahexaenoyl-CoA | peroxisome | 1.3.3.6 | V3C99_004769 | 11734209
MAR02409 | H2O + trans-2-all-cis-6,9,12,15,18-tetracosahexaenoyl-CoA -> 3(S)-hydroxy-tetracosa-6,9,12,15,18-all-cis-pentaenoyl-CoA | peroxisome | 4.2.1.17 | V3C99_005832 and V3C99_013502 | 11734209
MAR02411: (4Z,7Z,10Z,13Z,16Z)-docosapentaenoyl-CoA:acetyl-CoA C-acyltransferase | 3-oxo-all-cis-6,9,12,15,18-tetracosapentaenoyl-CoA + CoA -> (4Z,7Z,10Z,13Z,16Z)-docosapentaenoyl-CoA + acetyl-CoA | peroxisome | 2.3.1.16 | V3C99_015297 | 11734209
MAR03469 | (4Z,7Z,10Z)-hexadecatrienoyl-CoA + acetyl-CoA <-> 3-oxo-(6Z,9Z,12Z)-octadecatrienoyl-CoA + CoA | peroxisome | 2.3.1.16 | V3C99_015297 | 10407780, 7775433
MAR02423 | H+ + linoleoyl-CoA + malonyl-CoA -> 3-oxoeicosa-cis,cis-11,14-dienoyl-CoA + CO2 + CoA | cytosol | 2.3.1.199 | V3C99_002801 or V3C99_007688 or V3C99_008382 or V3C99_008516 or V3C99_009904 | 10970790
MAR02426 | 3-oxoeicosa-cis,cis-11,14-dienoyl-CoA + H+ + NADPH -> (3S)-hydroxy-eicosa-cis,cis-11,14-dienoyl-CoA + NADP+ | cytosol | 1.1.1.330 | V3C99_001435 | 10970790
MAR02428 | (3S)-hydroxy-eicosa-cis,cis-11,14-dienoyl-CoA -> H2O + trans,cis,cis-2,11,14-eicosatrienoyl-CoA | cytosol | 4.2.1.134 | V3C99_000500 or V3C99_017723 | 10970790
MAR02430 | H+ + NADPH + trans,cis,cis-2,11,14-eicosatrienoyl-CoA -> (11Z,14Z)-eicosadienoyl-CoA + NADP+ | cytosol | 1.3.1.93 | V3C99_012046 | 10970790
MAR02433 | (11Z,14Z)-eicosadienoyl-CoA + H+ + malonyl-CoA -> 3-oxodocasa-cis,cis-13,16-dienoyl-CoA + CO2 + CoA | cytosol | 2.3.1.199 | V3C99_002801 or V3C99_007688 or V3C99_008382 or V3C99_008516 or V3C99_009904 | 10970790
MAR02434 | 3-oxodocasa-cis,cis-13,16-dienoyl-CoA + H+ + NADPH -> (3S)-hydroxy-docasa-cis,cis-13,16-dienoyl-CoA + NADP+ | cytosol | 1.1.1.330 | V3C99_001435 | 10970790
MAR02435 | (3S)-hydroxy-docasa-cis,cis-13,16-dienoyl-CoA -> H2O + trans,cis,cis-2,13,16-docasatrienoyl-CoA | cytosol | 4.2.1.134 | V3C99_000500 or V3C99_017723 | 10970790
MAR02436 | H+ + NADPH + trans,cis,cis-2,13,16-docasatrienoyl-CoA -> (13Z,16Z)-docosadienoyl-CoA + NADP+ | cytosol | 1.3.1.93 | V3C99_012046 | 10970790
MAR03444 | arachidonyl-CoA + FAD -> 2-trans-cis,cis,cis,cis-4,8,11,14-eicosapentaenoyl-CoA + FADH2 | mitochondria | 1.3.8.7, 1.3.8.8, 1.3.8.9, 1.3.99.- | V3C99_001197 or V3C99_013637 | 10407780, 7775433
MAR03445 | 2-trans-cis,cis,cis,cis-4,8,11,14-eicosapentaenoyl-CoA -> trans-3-cis-5,8,11,14-eicosapentaenoyl-CoA | mitochondria | 5.3.3.8 | V3C99_013502 | 7775433, 10407780
MAR03447 | trans-3-cis-8,11,14-eicosatetraenoyl-CoA -> trans-2-cis,cis,cis-8,11,14-eicosatetraenoyl-CoA | mitochondria | 5.3.3.8, 5.3.3.- | V3C99_011883 or V3C99_013502 | 10407780, 7775433
MAR03449 | H2O + trans-2-cis,cis,cis-8,11,14-eicosatetraenoyl-CoA -> 3(S)-hydroxy-dihomo-gamma-linolenoyl-CoA | mitochondria | 4.2.1.17 | V3C99_005832 | 7775433, 10407780, 10970790
MAR03450 | 3(S)-hydroxy-dihomo-gamma-linolenoyl-CoA + NAD+ -> 3-oxo-dihomo-gamma-linolenoyl-CoA + H+ + NADH | mitochondria | 1.1.1.35, 1.1.1.211 | V3C99_005832 and V3C99_009075 and V3C99_018939 | 7775433, 10407780, 10970790
MAR03448 | dihomo-gamma-linolenoyl-CoA + FAD -> FADH2 + trans-2-cis,cis,cis-8,11,14-eicosatetraenoyl-CoA | mitochondria | 1.3.8.7, 1.3.8.8, 1.3.8.9, 1.3.99.- | V3C99_001197 or V3C99_013637 | -
MAR03452 | FAD + gamma-linolenoyl-CoA -> (2E,6Z,9Z,12Z)-octadecatetraenoyl-CoA + FADH2 | mitochondria | 1.3.8.7, 1.3.8.8, 1.3.8.9, 1.3.99.- | V3C99_001197 or V3C99_013637 | 10407780, 7775433
MAR03453 | (2E,6Z,9Z,12Z)-octadecatetraenoyl-CoA + H2O -> 3(S)-hydroxy-(6Z,9Z,12Z)-octadecatrienoyl-CoA | mitochondria | 4.2.1.17 | V3C99_005832 | 10407780, 7775433
MAR03454 | 3(S)-hydroxy-(6Z,9Z,12Z)-octadecatrienoyl-CoA + NAD+ <-> 3-oxo-(6Z,9Z,12Z)-octadecatrienoyl-CoA + H+ + NADH | mitochondria | 1.1.1.35, 1.1.1.211 | V3C99_005832 and V3C99_009075 and V3C99_018939 | 10407780, 7775433
MAR03455 | (4Z,7Z,10Z)-hexadecatrienoyl-CoA + acetyl-CoA <-> 3-oxo-(6Z,9Z,12Z)-octadecatrienoyl-CoA + CoA | mitochondria | 2.3.1.16, 1.1.1.211 | V3C99_000507 and V3C99_002456 and V3C99_005832 | 10407780, 7775433
MAR03456 | (4Z,7Z,10Z)-hexadecatrienoyl-CoA + O2 -> (2E,4Z,7Z,10Z)-hexadecatetraenoyl-CoA + H2O2 | mitochondria | 1.3.8.7, 1.3.8.8, 1.3.8.9, 1.3.99.- | V3C99_001197 or V3C99_013637 | 10407780, 7775433
MAR03458 | (3Z,7Z,10Z)-hexadecatrienoyl-CoA -> trans,cis,cis-2,7,10-hexadecatrienoyl-CoA | mitochondria | 5.3.3.8 | V3C99_013502 | 10407780, 7775433
MAR03459 | arachidonyl-CoA + FAD -> 2-trans-cis,cis,cis,cis-4,8,11,14-eicosapentaenoyl-CoA + FADH2 | peroxisome | 1.3.3.6 | V3C99_004769 | 10407780, 7775433
MAR03460 | 2-trans-cis,cis,cis,cis-4,8,11,14-eicosapentaenoyl-CoA -> trans-3-cis-5,8,11,14-eicosapentaenoyl-CoA | peroxisome | 5.3.3.8 | V3C99_005832 and V3C99_013502 | 7775433, 10407780
MAR03462 | trans-3-cis-8,11,14-eicosatetraenoyl-CoA -> trans-2-cis,cis,cis-8,11,14-eicosatetraenoyl-CoA | peroxisome | 5.3.3.8 | V3C99_005832 and V3C99_013502 | 10407780, 7775433
MAR03463 | H2O + trans-2-cis,cis,cis-8,11,14-eicosatetraenoyl-CoA -> 3(S)-hydroxy-dihomo-gamma-linolenoyl-CoA | peroxisome | 4.2.1.17 | V3C99_005832 and V3C99_013502 | 7775433, 10407780, 10970790
MAR03466 | FAD + gamma-linolenoyl-CoA -> (2E,6Z,9Z,12Z)-octadecatetraenoyl-CoA + FADH2 | peroxisome | 1.3.3.6 | V3C99_004769 | 10407780, 7775433
MAR03467 | (2E,6Z,9Z,12Z)-octadecatetraenoyl-CoA + H2O -> 3(S)-hydroxy-(6Z,9Z,12Z)-octadecatrienoyl-CoA | peroxisome | 4.2.1.17 | V3C99_005832 and V3C99_013502 | 10407780, 7775433
MAR03470 | (4Z,7Z,10Z)-hexadecatrienoyl-CoA + FAD -> (2E,4Z,7Z,10Z)-hexadecatetraenoyl-CoA + FADH2 | peroxisome | 1.3.3.6 | V3C99_004769 | 10407780, 7775433
MAR03472 | (3Z,7Z,10Z)-hexadecatrienoyl-CoA -> trans,cis,cis-2,7,10-hexadecatrienoyl-CoA | peroxisome | 5.3.3.8 | V3C99_005832 and V3C99_013502 | 10407780, 7775433